Proposed model for p75NTRsignaling on the plasma membrane
Fast-diffusing p75NTR monomers support apoptosis and growth cone collapse by neurotrophin ligands. Laura Marchetti, et al. Proc Natl Acad Sci U S A. 2019 Oct 22;116(43):21563-21572. PMC6815156, F8

Proposed model for p75NTRsignaling on the plasma membrane. (A) Model of the membrane partitioning undergone by wt p75NTR (Left, green) or mut p75NTR (Right, green) upon NGF (orange) binding. Cholesterol-rich, signaling-competent regions are represented with increased membrane thickness and containing cholesterol and gangliosides. Partitioning is highlighted by the arrows in opposite directions. (B) Model of p75NTRsignaling at the membrane and downstream internalization. Signaling can occur from cholesterol-poor or cholesterol-rich membrane regions, resulting in receptor internalization within clathrin-positive (green) or caveolin-positive (red) endosomes. In our model, interactors of surface-retained p75NTR (magenta), involved in actin remodeling and growth cone collapse, are more abundant in nonraft regions as this pathway is not impaired by the mutations introduced in mut p75NTR. Conversely, apoptotic signaling effectors (light and dark blue) are enriched in raft platforms being efficiently activated only by NGF-bound wt p75NTR. Different from mature NTs, proNTs at the growth cones cause surface accumulation of p75NTR, which could arise from internalization inhibition (as for Dynasore and Pitstop2 treatments or expression of the dominant negative K44A dynamin) or by increased receptor recycling at the membrane.

Possible Homo sapiens genes, matched automatically to the figure's text: CUX1, HCLS1, TCF3, TNFRSF1B, KHSRP, PSIP1, SIGLEC7, MMUT, TCF23, ACTA1, ACTA2, ACTB, ACTC1, ACTG1, ACTG2
